(Gal)4 (GlcNAc)6 (LFuc)1 (Man)3
KEGG glycan G03804

## Properties
Mass: 2518.3
Composition: (Gal)4 (GlcNAc)6 (LFuc)1 (Man)3

## Cross-references
CCSD
GlyTouCan: G60413OP
JCGGDB: JCGG-STR010472
